Ortholog: transcription factor SMP1
KEGG ortholog K19807
Symbol: SMP1

[Pathways]
  MAPK signaling pathway - yeast (map04011)

[Functional classification]
  KEGG Orthology (KO) > Brite Hierarchies > Protein families: genetic information processing > Transcription factors
  Transcription factors > Eukaryotic type > beta-Scaffold factors with minor groove contacts > MADS-box regulators of differentiation, Yeast regulators

[Genes in model organisms]
  Saccharomyces cerevisiae (budding yeast): SMP1

[Cross-references]
  COG: COG5068

[References]
  de Nadal E et al. Targeting the MEF2-like transcription factor Smp1 by the stress-activated Hog1 mitogen-activated protein kinase. Mol Cell Biol 23:229-37 (2003) doi:10.1128/MCB.23.1.229-237.2003
